Organism: Psychrobacter cryohalolentis (strain ATCC BAA-1226 / DSM 17306 / VKM B-2378 / K5)

Sub-pathway: L-valine from pyruvate
Step 2 of 4: Ketol-acid reductoisomerase (NADP(+)), gene ilvC (Pcryo_0524), UniProt Q1QDE6, EC 1.1.1.86
  (2R)-2,3-dihydroxy-3-methylbutanoate + NADP(+) = (2S)-2-acetolactate + NADPH + H(+) [RHEA:22068]
  (2R,3R)-2,3-dihydroxy-3-methylpentanoate + NADP(+) = (S)-2-ethyl-2-hydroxy-3-oxobutanoate + NADPH + H(+) [RHEA:13493]
  Cofactors: Mg(2+)
  Evidence for the pathway: by sequence model

Pathway: L-valine biosynthesis (amino-acid biosynthesis) in Psychrobacter cryohalolentis (strain ATCC BAA-1226 / DSM 17306 / VKM B-2378 / K5).
